Possible Homo sapiens genes, matched automatically to the figure's text: TGFBI, LRRC75A, H19, XIST, NLRP3, IL1B
Possible Mus musculus genes, matched automatically to the figure's text: Tgfbi, Lrrc75a, H19, Xist, Nlrp3

Caption: Mechanism of lncRNAs in the modulation of mastitis. Overexpression of lncRNA H19 promotes TGF-β1-induced EMT via PI3K/AKT signaling pathway. Knockdown of lncRNA-TUB results in the downregulation of TUBA1C and the upregulation of TGF-β1, and the increased secretion of TGF-β1 activates the TGF-β1/Smad pathway, ultimately promoting EMT. LncRNA XIST mediates cell proliferation, viability, and apoptosis via generating a negative feedback regulation of NF-κB/NLRP3 inflammasome pathway. Downregulated LRRC75A-AS1 inhibits the NF-κB pathway by enhancing the expression of TJ protein, thereby alleviating the inflammatory response of MAC-T cells.
Paper: Role of Long Noncoding RNAs in the Regulation of Cellular Immune Response and Inflammatory Diseases. Fen Feng, et al. Cells. 2022 Nov;11(22):3642. PMC9688074, F8
Pathway figure: Long Noncoding RNAs in the Regulation of Cellular Immune Response and Inflammatory Diseases
